Variant: TNNC1 mutation
KEGG variant 7134v1, Homo sapiens
Type: Loss of function
Gene: TNNC1  troponin C, slow skeletal and cardiac muscles

[Variations]
- mutations; OmimVar: 191040

[Networks]
- Cytoskeleton in muscle cells (nt06539)

[Diseases]
- Dilated cardiomyopathy (H00294)

[References]
- Johnston JR et al. The intrinsically disordered C terminus of troponin T binds to troponin C to modulate myocardial force generation. J Biol Chem 294:20054-20069 (2019) doi:10.1074/jbc.RA119.011177
